ICAM4: pathway-derived functional interactions
Reactome functional interaction network. Organism: Homo sapiens.

ICAM4 is functionally linked, without direction, to [same complex, shared input] ITGAL, ITGAM, ITGB2.